Organisms with evidence: Prochlorococcus marinus subsp. marinus str. CCMP1375
Source: MetaCyc
The source copy stores no step order; order and directions below are inferred from shared metabolites.

Reactions in order:
1. 3,8-divinyl chlorophyllide a + oxygen + NADPH + H+ => 71-hydroxychlorophyllide a2 + H2O + NADP+
   enzyme: chlorophyllide a oxygenase [Prochlorococcus marinus subsp. marinus str. CCMP1375], encoded by cao (Q7VC52)
2. 71-hydroxychlorophyllide a2 + oxygen + NADPH + H+ => 71-dihydroxychlorophyllide a2 + H2O + NADP+
   enzyme: chlorophyllide a oxygenase [Prochlorococcus marinus subsp. marinus str. CCMP1375], encoded by cao (Q7VC52)
3. 71-dihydroxychlorophyllide a2 => chlorophyllide b2 + H2O
   enzyme: chlorophyllide a oxygenase [Prochlorococcus marinus subsp. marinus str. CCMP1375], encoded by cao (Q7VC52)
4. chlorophyllide b2 + phytyl diphosphate + 2 H+ => chlorophyll b2 + diphosphate (EC 2.5.1.62)
   enzyme: chlorophyll b2 synthase [Prochlorococcus marinus subsp. marinus str. CCMP1375], encoded by chlG (Q7VDF3); located in membrane

Genes (2): cao, chlG

The pathway described above is: chlorophyll b2 biosynthesis

Identifier: PWY-8127
Pathway class: Chlorophyll Biosynthesis
Expected taxonomic range: Prochlorococcus
